Pathway: spermidine degradation
Organism: Escherichia coli (strain K12)

Class: Amine and polyamine degradation

Member: Spermidine N(1)-acetyltransferase, gene speG (b1584), UniProt P0A951, EC 2.3.1.57
  an alkane-alpha,omega-diamine + acetyl-CoA = an N-acetylalkane-alpha,omega-diamine + CoA + H(+) [RHEA:11116] PMID:33826189, PMID:7052085, PMID:8077207
  spermidine + acetyl-CoA = N(1)-acetylspermidine + CoA + H(+) [RHEA:28150] PMID:7052085, PMID:8077207, PMID:33826189
  spermidine + acetyl-CoA = N(8)-acetylspermidine + CoA + H(+) [RHEA:28270] PMID:7052085, PMID:8077207, PMID:33826189
  spermine + acetyl-CoA = N(1)-acetylspermine + CoA + H(+) [RHEA:33099] PMID:33826189, PMID:7052085, PMID:8077207
  Regulation: Heat shock, alkaline shift, ethanol treatment and poor nutrient availability produce increased concentrations of monoacetylated spermidine (PubMed:2061318). Inhibited by alkaline phosphatase, N(1),N(8)-bis(ethyl)spermidine (BESPD) and N(1),N(12)-bis(ethyl)spermidine (BESPM) (PubMed:6297970, PubMed:8077207).
  Location: Cytoplasm
  Function: Involved in the protection against polyamine toxicity by regulating their concentration (PubMed:10986239, PubMed:7642535). Catalyzes the transfer of an acetyl group from acetyl coenzyme A (AcCoA) to the primary amino groups of spermidine to yield N(1)- and N(8)-acetylspermidine (PubMed:6297970, PubMed:7052085, PubMed:8077207). It can also use spermine, but not putrescine (PubMed:7052085).
  Function: In addition, may act as a modulator of transcription through its ability to interact with the two-component response regulator RcsB. Inhibits transcription of the small RNA regulator rprA in an acetylation-independent manner. Interaction with the DNA-binding domain of RcsB might be responsible for SpeG-dependent inhibition of RcsB-dependent rprA transcription (PubMed:30562360). SpeG does not acetylate RcsB in vitro (PubMed:30562360).
  Evidence for the pathway: curator inference (PMID:10986239, PMID:7642535)
